A human gene variant entry

## Variations
  mutations; OmimVar: 601231

## Networks
  mTOR signaling (nt06522)

## Diseases
  Focal cortical dysplasia of Taylor (H01251)
  Smith-Kingsmore syndrome (H01928)

Name of this variant: mTOR mutation
KEGG variant 2475v1, Homo sapiens
Type: Gain of function
Gene: MTOR  serine/threonine-protein kinase mTOR isoform 1

## References
  Moosa S et al. Smith-Kingsmore syndrome: A third family with the MTOR mutation c.5395G>A p.(Glu1799Lys) and evidence for paternal gonadal mosaicism. Am J Med Genet A 173:264-267 (2017) PMID:27753196
  Lim JS et al. Brain somatic mutations in MTOR cause focal cortical dysplasia type II leading to intractable epilepsy. Nat Med 21:395-400 (2015) PMID:25799227
